A lipid-related gene of Arabidopsis thaliana (LIPID MAPS Proteome Database).

EC Number: 3.1.3.2
GO function: acid phosphatase activity (IMP); metal ion binding (IEA); peroxidase activity (IEA)
GO process: dephosphorylation (IMP); hydrogen peroxide catabolic process (IEA); phosphate ion homeostasis (IMP)
GO component: cytosol (IDA); plant-type cell wall (IDA); vacuole (IDA)
Domains: Calcineurin-like phosphoesterase domain, apaH type; Iron/zinc purple acid phosphatase-like C-terminal domain; Metallo-dependent phosphatase-like; Purple acid phosphatase, N-terminal; Purple acid phosphatase-like, N-terminal

Name of this entry: PAP26, purple acid phosphatase 26 (Arabidopsis thaliana).